Automatic matches of the figure's words to Homo sapiens gene names (unchecked): GZMB, GSDMB, GZMA, TLR2, MYD88, HMGB1, TLR4, CD40, NLRP3, AIM2, IL1B, GSDMD
Automatic matches of the figure's words to Mus musculus gene names (unchecked): Gzmb, Gzma, Tlr2, Myd88, Apk, Hmgb1, Tlr4, Cd40, Nlrp3, Aim2, Gsdmd

Caption: Mechanisms of CRS. A. Cell interactions involved in CRS. Upon recognizing tumor antigens, CAR T-cells secrete perforin, granzyme and inflammatory cytokines, including IFN-γ and TNF-α, to induce pyroptosis of tumor cells, releasing large amounts of DAMPs that stimulate macrophages for massive cytokine production and CRS. Macrophages can also be activated by cytokines, such as GM-CSF, IFN-γ, TNF-α and catecholamine, or CD40/CD40L interactions with CAR T-cells. Pyroptosis of macrophages and further DAMPs leakage amplify the inflammatory cascade. IL-6 and other cytokines in CRS bind to their receptors on endothelial cells, causing an increase in vascular permeability and leakage and promoting cytokine production to exacerbate the CRS. B. Signaling pathway of pyroptosis in tumor cells. GZMA or GZMB enters tumor cells through perforin-induced pores. GZMB cleaves GSDME or activates caspase-3 to cleave GSDME. GZMA cleaves and activates GSDMB. Subsequently, the released gasdermin-N domain (N-GSDME or N-GSDMB) oligomerizes on the cell membrane to form membrane pores and disrupts the osmotic potential, resulting in cell swelling and lysis. C. Inflammatory signaling pathways in macrophages. Pyroptotic products include HMGB1, ATP, and dsDNA. HMGB1 activates TLR2 and TLR4 and subsequently recruits MyD88 and TRIF to activate MAPKs and IKK, leading to the subsequent production of inflammatory cytokines via AP-1 and NF-κB; ATP binds to the P2X7 receptor and induces NLRP3 activation; dsDNA is phagocytized by macrophages and activates AIM2. Activated AIM2 or NLRP3 combines with ASC and pro-caspase-1 to induce the maturation of caspase-1, which can cleave the N-terminus of GSDMD to form pores on the membrane, triggering pyroptosis and producing bioactive IL-1β. In addition, catecholamine can be recognized by α1-AR and activate the AIM2/ASC-caspase-1 pathway
Paper: Mechanisms of cytokine release syndrome and neurotoxicity of CAR T-cell therapy and associated prevention and management strategies. Xinyi Xiao, et al. J Exp Clin Cancer Res. 2021;40:367. PMC8600921, F1
Pathway figure: Cytokine release syndrome and neurotoxicity of CAR T-cell therapy and associated prevention and management strategies
